C2b-C4a:C2b+*-*+O4a:C2c-C2c; C2b-C4a:C2b+*-*+O4a:C2c-C2c
KEGG reaction class RC02574 (atom-type changes at the reaction centre, the different atoms and the matched atoms)

Substrate-product pairs:
Zeaxanthin / Crocetin dialdehyde

Reactions:
Zeaxanthin + 2 Oxygen <=> Crocetin dialdehyde + 2 (3S)-3-Hydroxycyclocitral (R09603)
